Snrnp25 (MGI:MGI:1925622)
Organism: Mus musculus
Type: Gene Ontology causal activity model

Annotated activities:
- Snrnp25 has no recorded molecular function [no data found: GO_REF:0000015]
- Snrnp25 has no recorded biological process [no data found: GO_REF:0000015]
Other statements:
- Snrnp25 (located in nucleus) [sequence similarity: PMID 18559850]